NUP88: pathway-derived functional interactions
Reactome functional interaction network. Organism: Homo sapiens.

- NUP88 acts on [activation, catalysis, same complex, shared input] KPNB1, RAN.
- NUP88 acts on [activation, catalysis] KPNA1.
- NUP88 acts on [activation, same complex, shared input] ALYREF, CASC3, EIF4A3, MAGOH, MAGOHB, NCBP1, NCBP2, NXF1, NXF2, NXT1, POLDIP3, RBM8A, RNPS1, SRRM1, UPF3B, XPO1.
- NUP88 acts on [activation, shared input] CDC40, CHTOP, DHX38, SARNP, SLU7, SRSF1, SRSF11, SRSF2, SRSF3, SRSF4, SRSF5, SRSF6, SRSF7, SRSF9, THOC1, THOC2, THOC3, THOC5, THOC6, THOC7, U2AF1, U2AF1L4, U2AF2, ZC3H11A.
- NUP88 acts on [activation] CPSF1, CPSF2, CPSF3, CPSF4, DDX20, EIF4E, FIP1L1, GEMIN2, GEMIN4, GEMIN5, GEMIN6, GEMIN7, GEMIN8, PHAX, SLBP, SMN1, SNRPB, SNRPD1, SNRPD2, SNRPD3, SNRPE, SNRPF, SNRPG, SNUPN, SYMPK, WDR33.
- NUP88 acts on [catalysis, same complex, shared input] RANBP2.
- NUP88 acts on [catalysis, same complex] UBE2I.
- NUP88 acts on [catalysis, same reaction] KPNA2.
- NUP88 acts on [catalysis] AGO2, AURKB, BIRC5, CDCA8, GCK, GCKR, HDAC4, HIKESHI, HNRNPC, HSPA1B, INCENP, IPO8, KPNA3, KPNA4, KPNA5, KPNA7, MDM2, PML, SP100, SUMO1, SUMO2, SUMO3, TOP2A, XPOT.
- NUP88 inhibits (-) [inhibition] IRF3, IRF7.
- NUP88 is acted on by [catalysis] CCNB1, CCNB2, CDK1, NEK6, NEK9.
- NUP88 is functionally linked, without direction, to [same complex, shared input] AAAS, BANF1, HMGA1, NDC1, NPM1, NUP107, NUP133, NUP153, NUP155, NUP160, NUP188, NUP205, NUP210, NUP214, NUP35, NUP37, NUP42, NUP43, NUP50, NUP54, NUP58, NUP62, NUP85, NUP93, NUP98, POM121, POM121C, PSIP1, RAE1, SEC13, SEH1L, TPR.
- NUP88 is functionally linked, without direction, to [same complex] RANGAP1.
- NUP88 is functionally linked, without direction, to [same reaction] GLE1, PIAS3.
- NUP88 is functionally linked, without direction, to [shared input] DYNC1H1, DYNC1I1, DYNC1I2, DYNC1LI1, DYNC1LI2, DYNLL1, DYNLL2.
- NUP88 is inhibited by (-) [inhibition] ISG15.